The CoA biosynthetic pathway
Correction of a Genetic Deficiency in Pantothenate Kinase 1 using Phosphopantothenate Replacement Therapy. Stephen P. Zano, et al. Mol Genet Metab. ;116(4):281-288. PMC4764103, Fig. 1

The CoA biosynthetic pathway. The commitment step is the phosphorylation of pantothenate (Vitamin B5) by pantothenate kinase (PANK) to 4′-phosphopantothenate. This is followed by condensation with cysteine catalyzed by 4′-phosphopantothenoylcysteine synthase (PPCS) and then decarboxylation to form 4′-phosphopantetheine by 4′-phosphopanthenoylcysteine decarboxylase (PPCDC). 4′-Phosphopantetheine is adenylylated to dephospho-CoA by phosphopantetheine adenylyltransferase (PPAT), then phosphorylated by dephospho-CoA kinase (DPCK) at the 3′-OH of the ribose to form CoA.

Possible Homo sapiens genes, matched automatically to the figure's text: PPCS, PPCDC, PPAT
